Pathway: alpha-ribazole biosynthesis
Organism: Salmonella agona (strain SL483)

Class: Nucleoside biosynthesis

Sub-pathway: alpha-ribazole from 5,6-dimethylbenzimidazole
Step 1 of 2: Nicotinate-nucleotide--dimethylbenzimidazole phosphoribosyltransferase, gene cobT (SeAg_B2138), UniProt B5EWY2, EC 2.4.2.21
  5,6-dimethylbenzimidazole + nicotinate beta-D-ribonucleotide = alpha-ribazole 5'-phosphate + nicotinate + H(+) [RHEA:11196]
  Function: Catalyzes the synthesis of alpha-ribazole-5'-phosphate from nicotinate mononucleotide (NAMN) and 5,6-dimethylbenzimidazole (DMB).
  Evidence for the pathway: by sequence model
